Glycan: (GalA)1 (Glc)1 (GlcA)1
KEGG glycan G10195

[Properties]
  Mass: 532.4
  Composition: (GalA)1 (Glc)1 (GlcA)1

[Cross-references]
  CCSD
  GlyTouCan: G29862FY
  JCGGDB: JCGG-STR015244
